RHEA:51656: tagaturonate epimerase

Enzyme classification: EC 5.1.2.7, tagaturonate epimerase
Equation: keto-D-tagaturonate = keto-D-fructuronate
Participants:
- keto-D-tagaturonate [D-tagaturonate]: CHEBI:17886; formula C6H9O7, charge -1; SMILES O=C([O-])[C@@H](O)[C@H](O)[C@H](O)C(=O)CO
- keto-D-fructuronate: CHEBI:59881; formula C6H9O7, charge -1; SMILES O=C([O-])[C@@H](O)[C@@H](O)[C@H](O)C(=O)CO
Reaction SMILES (left to right): O=C([O-])[C@@H](O)[C@H](O)[C@H](O)C(=O)CO>>O=C([O-])[C@@H](O)[C@@H](O)[C@H](O)C(=O)CO
Status: approved, chemically balanced.
Cross-references: MetaCyc RXN-14362; KEGG R11624

Enzymes curated in Swiss-Prot (1 proteins, 1 organisms):
- Thermotoga maritima (strain ATCC 43589 / DSM 3109 / JCM 10099 / NBRC 100826 / MSB8): uxaE, Tagaturonate/fructuronate epimerase (Q9WYS1; experimental; PMID:22925190)

Literature: PMID:22925190
